PYCARD (PYD and CARD domain containing)
Signalling relations curated in SPIKE. Organism: Homo sapiens.

Member of: Inflammasome (complex)
Upstream: TP53 activates (+) PYCARD by transcription regulation. Automated transfer [Riley 2008, PMID 18431400]
Upstream: CREB1 activates (+) PYCARD by transcription regulation. CREB1 TF target genes [Sherman 2010, PMID 20864035]
Downstream: PYCARD activates (+) CASP1 by physical interaction [Martinon 2002, PMID 12191486]
Interacts with: PRKAR1A (IP) [PMID 16189514]; PROKR1 (Y2H) [PMID 16189514]; MEFV [PMID 11498534]; NLRP1 (IP) [PMID 11250163, 17418785]; NLRC4 (IP) [PMID 16189514]; NLRP3 (Y2H) [PMID 11250163]